Reaction: H2O + O2 + L-Metanephrine <-> H2O2 + Methylamine + 3-Methoxy-4-hydroxyphenylglycolaldehyde (SABIO-RK)
Pathways: Metabolic pathways; Tyrosine metabolism
KEGG Reaction: R04894